Pathway figure: Astrocyte-derived IL11 mediating astrocyte–microglia crosstalk via the NFKB signaling pathway in SAE
Paper: Astrocyte-Derived Interleukin 11 Modulates Astrocyte–Microglia Crosstalk via Nuclear Factor-κB Signaling Pathway in Sepsis-Associated Encephalopathy. Dandan Zhu, et al. Research (Wash D C). 2025 Jan 30;8(NA). PMC11780073, F7
Automatic matches of the figure's words to Homo sapiens gene names (unchecked): IL11, NFKB1, CD40, ARHGEF7, ASCC1, H3P40, RELA, SYT1, GORASP1, WNK1, CHUK, IKBKB, IKBKG, IKBKE, TBK1

Caption: Proposed mechanism of astrocyte-derived IL11 mediating astrocyte–microglia crosstalk via the NF-κB signaling pathway in SAE. In SAE, decreased astrocyte-derived IL11 results in microglial activation with enhanced M1 polarization and increased migration, which is medicated by the NF-κB signaling pathway. Astrocyte-derived IL11 decreases, which causes the activation of the IKK complex and degradation of IκBα. This results in the translocation of the NF-κB complex (p50, p65) into the nucleus, triggering gene expression changes associated with inflammation, including microglia polarization and migration-related genes, while IL11 administration can inhibit the microglial activation caused by the decrease of astrocyte-derived IL11 and ameliorate the neuronal injury in SAE
